# Aspirin magnesium salt
KEGG drug D07581
Also called: Mobidin (TN)

Properties:
  Formula: (C9H7O4)2. Mg
  Exact mass: 382.0539
  Mol weight: 382.60

Efficacy:
  Analgesic, Anti-inflammatory, Antipyretic, COX inhibitor

Targets:
  PTGS1 (COX1)
  PTGS2 (COX2)

Pathways of the targets:
  Arachidonic acid metabolism (hsa00590)

Class:
  Blood modifier agent
  DG01950  Antithrombotic agent
  DG01712  Antiplatelet agent
  Anti-inflammatory
  DG01504  Nonsteroidal anti-inflammatory drug (NSAID)
  DG01909  Anti-inflammatory drug, salicylic acid derivatives

Classification:
  Anatomical Therapeutic Chemical (ATC) classification > A ALIMENTARY TRACT AND METABOLISM > A01 STOMATOLOGICAL PREPARATIONS > A01A STOMATOLOGICAL PREPARATIONS > A01AD Other agents for local oral treatment > A01AD05 Acetylsalicylic acid
  Anatomical Therapeutic Chemical (ATC) classification > B BLOOD AND BLOOD FORMING ORGANS > B01 ANTITHROMBOTIC AGENTS > B01A ANTITHROMBOTIC AGENTS > B01AC Platelet aggregation inhibitors excl. heparin > B01AC06 Acetylsalicylic acid
  Anatomical Therapeutic Chemical (ATC) classification > N NERVOUS SYSTEM > N02 ANALGESICS > N02B OTHER ANALGESICS AND ANTIPYRETICS > N02BA Salicylic acid and derivatives > N02BA01 Acetylsalicylic acid
  Drug groups > Blood modifier agent > DG01950  Antithrombotic agent > DG01712  Antiplatelet agent > DG00015  Acetylsalicylic acid
  Drug groups > Anti-inflammatory > DG01504  Nonsteroidal anti-inflammatory drug (NSAID) > DG01909  Anti-inflammatory drug, salicylic acid derivatives > DG00015  Acetylsalicylic acid
  Target-based classification of drugs > Enzymes > Oxidoreductases (EC1) > Prostaglandin synthase > PTGS1 (COX1)
  Target-based classification of drugs > Enzymes > Oxidoreductases (EC1) > Prostaglandin synthase > PTGS2 (COX2)

Comment:
  Salicylic acid derivative
  ATC code: A01AD05 B01AC06 N02BA01
  Chemical structure group: DG00015
  Product (DG00015): D00109<JP>

Cross-references:
  CAS: 132-49-0
  PubChem: 51091896
  LigandBox: D07581
  J-GLOBAL: J90.507K
